Organism: Mus musculus
Source: CORUM 5.0

Subunits:
- Cdc42bpa
- Fam89b
- Limk1

Complex: LRAP25-MRCK-LIMK1 complex